miR‐455‐5p reduces rat lung alveolar Type II cell proliferation by down‐regulating STRA6 of the retinoid signaling pathway
miR‐455‐5p Overexpression Reduces Rat Lung Alveolar Type II Cell Proliferation by Downregulating STRA6 . Jintao Zheng, et al. Anat Rec (Hoboken). 2019 Nov;302(11):2062-2069. PMC6851624, F6

Text mining of the figure suggests these Homo sapiens genes: WAS, RENBP, SUGP1, STRA6
